miR-1 in cardiac development
Organism: Mus musculus. WikiPathways WP608.
Classified as: microRNA pathway

This pathway is an adaptation from Figure 2.a in Stefani et al. (2008). miR-1 regulates cardiac morphogenesis by optimizing the level of the HAND2 transcription factor. Electric conduction is abnormal in mice that lack miR-1 as a consequence of de-inhibition of IRX5, a homeodomain-containing transcription factor that represses the expression of the KCND2 potassium channel.

Steps of the pathway:
- miR-1 (mmu-mir-1-2 (Mir1a-2), mmu-mir-1-1 (Mir1a-1)) inhibits Hand2
- miR-1 (mmu-mir-1-2 (Mir1a-2), mmu-mir-1-1 (Mir1a-1)) inhibits Irx5
- Hand2 leads to Heart morphogenesis
- Irx5 inhibits Kcnd2
- Kcnd2 leads to Electric conduction

Gene products (5): Mir1a-2, Mir1a-1, Kcnd2, Irx5, Hand2

References:
- Stefani G et al. (2008) Small non-coding RNAs in animal development. Nat Rev Mol Cell Biol. PMID 18270516